EC 4.2.1.127: linalool dehydratase (BRENDA)
Reaction: (3S)-linalool = myrcene + H2O
Class: Lyases > Carbon-oxygen lyases > Hydro-lyases
Synonyms: bifunctional linalool dehydratase isomerase, LDI, ldi/LDI, linalool dehydratase isomerase, linalool dehydratase-isomerase, linalool dehydratase/isomerase, LinD, LIS, More
MetaCyc pathways: beta myrcene degradation

Brodkorb, D.; Gottschall, M.; Marmulla, R.; Lüddeke, F.; Harder, J. Linalool dehydratase-isomerase, a bifunctional enzyme in the anaerobic degradation of monoterpenes (2010), J. Biol. Chem., 285, 30436-30442.
Organisms: Castellaniella defragrans, Castellaniella defragrans 65Phen
Protein: ldi (E1XUJ2) [Castellaniella defragrans, Castellaniella defragrans 65Phen]
Natural substrates and products: myrcene + H2O <=> linalool (degradation of myrcene) [Castellaniella defragrans, Castellaniella defragrans 65Phen]
Substrates and products: linalool <=> myrcene + H2O (dehydration of linalool to myrcene in the absence of molecular oxygen. The aerobically purified enzyme is anaerobically activated in the presence of 2 mM dithiothreitol. The enzyme catalyzes in vitro the reaction in both directions depending on the thermodynamic driving forces; product: myrcene is the only product detected) [Castellaniella defragrans, Castellaniella defragrans 65Phen]; neither the monoterpenes alpha- and beta-ocimene nor the monoterpenoids citronellol and nerol are transformed [Castellaniella defragrans, Castellaniella defragrans 65Phen]
Cofactors: contains no prosthetic group [Castellaniella defragrans]
Activators (+): dithiothreitol (the aerobically purified enzyme is anaerobically activated in the presence of 2 mM dithiothreitol) [Castellaniella defragrans]; the enzyme requires dithiothreitol as a reducing agent and an oxygen free microenvironment (less than 1% (v/v)) for the dehydration of linalool [Castellaniella defragrans]
Inhibitors (-): KCl (high salt concentrations (NaCl, KCl, or MgCl2 at a concentration of 220 mM) inhibit the enzyme activity completely) [Castellaniella defragrans]; MgCl2 (high salt concentrations (NaCl, KCl, or MgCl2 at a concentration of 220 mM) inhibit the enzyme activity completely) [Castellaniella defragrans]; not inhibited by 10% (v/v) DMSO. EDTA (5 mM) does not affect the enzyme activity [Castellaniella defragrans]; NaCl (high salt concentrations (NaCl, KCl, or MgCl2 at a concentration of 220 mM) inhibit the enzyme activity completely) [Castellaniella defragrans]; O2 (the enzyme requires dithiothreitol as a reducing agent and an oxygen free microenvironment (less than 1% (v/v)) for the dehydration of linalool) [Castellaniella defragrans]; pyridoxal 5'-phosphate (1 mM; 35% inhibition) [Castellaniella defragrans]; S-adenosyl-L-methionine (40 mM, 80% inhibition) [Castellaniella defragrans]; Ti(III)citrate (1 mM, complete inhibition) [Castellaniella defragrans]; Urea (20% activity remains at 3 M urea, and no activity is detected in 6 M urea) [Castellaniella defragrans]
KM: 0.75 mM for linalool (pH 9.0, 35°C) [Castellaniella defragrans]
Specific activity: 0.55 µmol/min/mg (pH 9.0, 35°C) [Castellaniella defragrans]
Post-translational modification: proteolytic modification (precursor protein with a signal peptide for a periplasmatic location) [Castellaniella defragrans]
Subunits: tetramer (4 * 40000, SDS-PAGE) [Castellaniella defragrans]
Molecular weight: 40000 Da (4 * 40000, SDS-PAGE) [Castellaniella defragrans]; 160000 Da (gel filtration) [Castellaniella defragrans]
pH optimum: 9 (Tris-HCl buffer, sharp decrease in linalool dehydratase activity beyond pH 9.0) [Castellaniella defragrans]
Temperature optimum: 35 °C [Castellaniella defragrans]
Temperature range: 28-40 °C (28°C: about 60% of maximal activity, 40°C: about 80% of maximal activity) [Castellaniella defragrans]
Cloning: expression in Escherichia coli [Castellaniella defragrans]
Names used: linalool dehydratase-isomerase (bifunctional enzyme that catalyzes the reversible dehydration and isomerization of linalool (3,7-dimethyl-1,6-octadien-3-ol)) [Castellaniella defragrans]

Lueddeke, F.; Dikfidan, A.; Harder, J. Physiology of deletion mutants in the anaerobic beta-myrcene degradation pathway in Castellaniella defragrans (2012), BMC Microbiol., 12, 192.
Organisms: Castellaniella defragrans, Castellaniella defragrans 65Phen
Protein: ldi (E1XUJ2) (i.e. Alcaligenes defragrans, gene ldi) [Castellaniella defragrans, Castellaniella defragrans 65Phen]
Natural substrates and products: beta-myrcene + H2O -> (3S)-linalool [Castellaniella defragrans, Castellaniella defragrans 65Phen]
Function: malfunction (deletion of gene ldi affects growth on acyclic monoterpenes, e.g. beta-myrcene, phenotype, overview) [Castellaniella defragrans]; metabolism (the bifunctional linalool dehydratase-isomerase ldi/LDI is the initial enzyme in the anaerobic beta-myrcene degradation pathway and catalyzes the hydration of beta-myrcene to (S)-(+)-linalool and its isomerization to geraniol. A high-affinity geraniol dehydrogenase geoA/GeDH and a geranial dehydrogenase geoB/GaDH contribute to the formation of geranic acid) [Castellaniella defragrans]; growth on cyclic monoterpenes independent of the initial enzyme linalool dehydratase suggests the presence of a second enzyme system activating unsaturated hydrocarbons [Castellaniella defragrans]; physiological function (essential requirement of the linalool dehydratase-isomerase for growth on acyclic monoterpenes, e.g. beta-myrcene, but not on cyclic monoterpenes, e.g. cyclic alpha-phellandrene or limonene) [Castellaniella defragrans]
Variants: generation of an in-frame deletion mutants Castellaniella defragrans DELTAldi [Castellaniella defragrans]
Names used: LDI [Castellaniella defragrans]; ldi/LDI [Castellaniella defragrans]; linalool dehydratase-isomerase [Castellaniella defragrans]

Petasch, J.; Disch, E.M.; Markert, S.; Becher, D.; Schweder, T.; Huettel, B.; Reinhardt, R.; Harder, J. The oxygen-independent metabolism of cyclic monoterpenes in Castellaniella defragrans 65Phen (2014), BMC Microbiol., 14, 164.
Organisms: Castellaniella defragrans, Castellaniella defragrans 65Phen
Protein: ldi (E1XUJ2) (i.e. Alcaligenes defragrans, gene ldi) [Castellaniella defragrans, Castellaniella defragrans 65Phen]
Natural substrates and products: beta-myrcene + H2O -> (3S)-linalool [Castellaniella defragrans, Castellaniella defragrans 65Phen]
Function: malfunction (an in-frame deletion mutant with an inactivated ldi gene shows no growth with the acyclic beta-myrcene, but grows like the wild type on limonene or alpha-phellandrene) [Castellaniella defragrans]; metabolism (beta-myrcene is enantiospecifically hydrated to (S)-(+)-linalool and further isomerized to geraniol by the linalool dehydrataseisomerase) [Castellaniella defragrans]
Expression: proteome analysis of cells grown on acetate and alpha-phellandrene by 2D-SDS-PAGE and LC-ESI-MS/MS of whole-cell homogenate and membrane protein-enriched fraction, overview [Castellaniella defragrans]
Source tissue: proteome analysis of cells grown on acetate and alpha-phellandrene by 2D-SDS-PAGE and LC-ESI-MS/MS of whole-cell homogenate and membrane protein-enriched fraction, overview [Castellaniella defragrans]
Variants: generation of an in-frame deletion mutants Castellaniella defragrans DELTAldi [Castellaniella defragrans]
Names used: LDI [Castellaniella defragrans]; ldi/LDI [Castellaniella defragrans]; linalool dehydratase-isomerase [Castellaniella defragrans]

Lueddeke, F.; Harder, J. Enantiospecific (S)-(+)-linalool formation from beta-myrcene by linalool dehydratase-isomerase (2011), Z. Naturforsch. C, 66, 409-412.
Organisms: Castellaniella defragrans, Castellaniella defragrans 65Phen
Protein: ldi (E1XUJ2) (i.e. Alcaligenes defragrans, gene ldi) [Castellaniella defragrans, Castellaniella defragrans 65Phen]
Natural substrates and products: beta-myrcene + H2O -> (3S)-linalool [Castellaniella defragrans, Castellaniella defragrans 65Phen]
Substrates and products: beta-myrcene + H2O -> (3S)-linalool (stereospecific reaction, introduction of the hydroxy group on the si-face of beta-myrcene; product: (3S)-linalool is formed with an enantiomeric excess of at least 95.4%, (3R)-inalool is not detected) [Castellaniella defragrans, Castellaniella defragrans 65Phen]; the thermodynamically favoured direction is the isomerization of geraniol to linalool and the dehydration reaction to beta-myrcene [Castellaniella defragrans, Castellaniella defragrans 65Phen]
Function: metabolism (the bifunctional linalool dehydratase-isomerase ldi/LDI is the initial enzyme in the anaerobic beta-myrcene degradation pathway and catalyzes the hydration of beta-myrcene to (S)-(+)-linalool and its isomerization to geraniol. A high-affinity geraniol dehydrogenase geoA/GeDH and a geranial dehydrogenase geoB/GaDH contribute to the formation of geranic acid) [Castellaniella defragrans]
pH optimum: 9 (assay at) [Castellaniella defragrans]
Temperature optimum: 37 °C (assay at) [Castellaniella defragrans]
Names used: LDI [Castellaniella defragrans]; ldi/LDI [Castellaniella defragrans]; linalool dehydratase-isomerase [Castellaniella defragrans]

Marmulla, R.; Safaric, B.; Markert, S.; Schweder, T.; Harder, J. Linalool isomerase, a membrane-anchored enzyme in the anaerobic monoterpene degradation in Thauera linaloolentis 47Lol (2016), BMC Biochem., 17, 6 .
Organisms: Thauera linaloolentis, Thauera linaloolentis 47Lol
Natural substrates and products: (R,S)-linalool <=> beta-myrcene + H2O [Thauera linaloolentis, Thauera linaloolentis 47Lol]
Substrates and products: (R,S)-linalool <=> beta-myrcene + H2O (the enzyme is not stereospecific) [Thauera linaloolentis, Thauera linaloolentis 47Lol]; a bifunctional linalool dehydratase/isomerase that exhibits dehydratase activity, Ec 4.2.1.127, and isomerase activity, EC 5.4.4.4. The enzyme catalyzes the reversible hydration of beta-myrcene to linalool and its isomerization to geraniol. No activity is measured with nerol or citronellol alone. Linalool isomerase activity drops to approx. 50% in the presence of nerol. Activity in the presence of citronellol and geraniol is barely detectable. The enzyme is regioselective and seems to bind nerol with a similar affinity as geraniol, whereas citronellol which lacks the C2-C3 double bond is stronger bound than geraniol. Stereoselectivity analysis [Thauera linaloolentis, Thauera linaloolentis 47Lol]
Activators (+): enzyme activity requires a reductant for activation, influence of different reducing agents on Lis activity, overview [Thauera linaloolentis]
Inhibitors (-): detergent-mediated release of the protein from the membrane causes irreversible inhibitory effects on the enzyme activity [Thauera linaloolentis]
KM: Michaelis-Menten-kinetics [Thauera linaloolentis]
Localisation: inner membrane (membrane-anchored enzyme) [Thauera linaloolentis]
Variants: expression of a N-terminally truncated version of the linalool isomerase, representing the cytosolic part of the enzyme only, yields a soluble protein that does not show activity [Thauera linaloolentis]
Subunits: decamer (10 x 60000, recombinant enzyme, SDS-PAGE, 10 x 71800, about, sequence calculation) [Thauera linaloolentis]
Molecular weight: 600000 Da (gel filtration) [Thauera linaloolentis]
pH optimum: 8 (assay at) [Thauera linaloolentis]
Temperature optimum: 28 °C (assay at) [Thauera linaloolentis]
Cloning: gene lis, recombinant expression in Escherichia coli strain BL21(DE3) in membranes [Thauera linaloolentis]
Purification: native enzyme from the inner membrane using subcellular fractionation including a sucrose-gradient centrifugation and ultracentrifugation at 150000 x g, anion exchange and hydrophobic interaction chromatography, and gel filtration, the detergent-mediated release of the protein from the membrane has irreversible inhibitory effects on the enzyme activity, spheroplast preparation [Thauera linaloolentis]
Names used: linalool dehydratase/isomerase [Thauera linaloolentis]; LIS [Thauera linaloolentis]; cf. EC 5.4.4.4 [Thauera linaloolentis]

Demming, R.M.; Fischer, M.P.; Schmid, J.; Hauer, B. (De)hydratases-recent developments and future perspectives (2018), Curr. Opin. Chem. Biol., 43, 43-50 .
Organisms: Castellaniella defragrans, Castellaniella defragrans 65Phen
Protein: ldi (E1XUJ2) [Castellaniella defragrans, Castellaniella defragrans 65Phen]
Reaction and mechanism: (3S)-linalool = myrcene + H2O (reaction mechanism via one acid-base mechanism via a carbocation intermediate. Residues C171, Y45 and D39 act as general acid and base for the protonation of the hydroxyl leaving group of the substrate (S)-linalool and the dehydration at the chiral carbon atom. Water is activated by H129 or C180 and added to the covalent or carbocation intermediate) [Castellaniella defragrans]
Natural substrates and products: (3S)-linalool <=> beta-myrcene + H2O (LinD enantioselectively transforms beta-myrcene to (S)-(+)-linalool (coriandrol) with an enantiomeric excess of at least 95.4%) [Castellaniella defragrans, Castellaniella defragrans 65Phen]; the bifunctional linalool dehydratase isomerase (LinD) catalyzes the isomerization of geraniol to linalool, EC 5.4.4.4, and likewise the dehydration of linalool to myrcene, EC 4.2.1.127. No activity with alpha-ocimene and beta-ocimene as well as citronellol and nerol. LinD accepts a broad variety of elongated and truncated aliphatic and even aromatic tertiary alcohols (C5-C15) providing chiral dehydration products with selectivity factors of up to 200. Substrates lacking the signature motif are not accepted by LinD [Castellaniella defragrans, Castellaniella defragrans 65Phen]
Substrates and products: (3S)-linalool <=> beta-myrcene + H2O [Castellaniella defragrans, Castellaniella defragrans 65Phen]
Metals and ions: the enzyme does not require metal atoms [Castellaniella defragrans]
Activators (+): DMSO (10% v/v) [Castellaniella defragrans]
Inhibitors (-): no inhibition by EDTA [Castellaniella defragrans]
Specific activity: 0.00087 µmol/min/mg (partially purified native enzyme, pH 8.0, 35°C, dehydratase activity) [Castellaniella defragrans]
Function: metabolism (the enzyme is responsible for the first two steps in myrcene degradation in Castellaniella defragrans as geraniol is further oxidized shifting the reaction equilibrium) [Castellaniella defragrans]; the active site of the enzyme is proposed to be located at the interface of two neighboring monomers and, therefore, to be made up of amino acid residues M125, C171, C180, H129, Q179 and Y420 from chain A and D39 and Y45 from chain B. Residues Y45, M125, H129, C171 and C180 are involved in the mechanism of the isomerization of geraniol as well as the dehydration of linalool. Reaction mechanisms, one via a covalent intermediate, and one acid-base mechanism via a carbocation intermediate. In both cases, C171, Y45 and D39 act as general acid and base for the protonation of the hydroxyl leaving group of the substrate (S)-linalool and the dehydration at the chiral carbon atom. Water is activated by H129 or C180 and added to the covalent or carbocation intermediate [Castellaniella defragrans]
Localisation: periplasm (the enzyme sequence includes an N-terminal signal peptide of 27 amino acids suggesting that LinD is naturally transported into the periplasm) [Castellaniella defragrans]
Subunits: homotetramer (4 * 40000, SDS-PAGE) [Castellaniella defragrans]
pH optimum: 8 [Castellaniella defragrans]
pH range: pH optimum at low alkaline pH, showing a massive drop at pH beyond pH 9.0 [Castellaniella defragrans]
Temperature optimum: 35 °C [Castellaniella defragrans]
Cloning: gene ldi, DNA and amino acid sequence determination and analysis [Castellaniella defragrans]
Purification: native enzyme LinD out of crude extracts of strain 65Phen with a yield of 0.02% of the total soluble extract [Castellaniella defragrans]
Names used: LDI [Castellaniella defragrans]; linalool dehydratase isomerase [Castellaniella defragrans]; LinD [Castellaniella defragrans]

Weidenweber, S.; Marmulla, R.; Ermler, U.; Harder, J. X-ray structure of linalool dehydratase/isomerase from Castellaniella defragrans reveals enzymatic alkene synthesis (2016), FEBS Lett., 590, 1375-1383 .
Organisms: Castellaniella defragrans, Castellaniella defragrans 65Phen
Protein: ldi (E1XUJ2) [Castellaniella defragrans, Castellaniella defragrans 65Phen]
Reaction and mechanism: (3S)-linalool = myrcene + H2O (the substrates are embedded inside a hydrophobic channel between two monomers of the (alpha,alpha)6 barrel fold class and flanked by three clusters of polar residues involved in acid-base catalysis. Catalytic mechanism, structure-function analysis, overview) [Castellaniella defragrans]
Natural substrates and products: (3S)-linalool <=> beta-myrcene + H2O [Castellaniella defragrans, Castellaniella defragrans 65Phen]
Substrates and products: the bifunctional linalool dehydratase isomerase (LinD) catalyzes the isomerization of geraniol to linalool, EC 5.4.4.4, and likewise the dehydration of linalool to myrcene, EC 4.2.1.127. Substrate binding structure, overview [Castellaniella defragrans, Castellaniella defragrans 65Phen]
Cofactors: no enzyme-bound cofactors [Castellaniella defragrans]
Activators (+): DTT (a reductant is required for activity) [Castellaniella defragrans]; dehydratase and isomerase activities of the bifunctional Ldi are only detectable in the presence of a reductant (dithiothreitol) and in the absence of O2 [Castellaniella defragrans]
Inhibitors (-): dehydratase and isomerase activities of the bifunctional Ldi are only detectable in the presence of a reductant (dithiothreitol) and in the absence of O2 [Castellaniella defragrans]
Function: the substrates are embedded inside a hydrophobic channel between two monomers of the (alpha,alpha)6 barrel fold class and flanked by three clusters of polar residues involved in acid-base catalysis, modelling of the cytosolic enzyme domain. The substrate binding site in (alpha,alpha)6 barrel enzymes is embedded inside a cavity at the barrel entrance whereas the substrate cavity in Ldi is partly capped by the irregular segment 36'-52' of the neighbor monomer of the homopentamer [Castellaniella defragrans]; physiological function (linalool dehydratase/isomerase (Ldi), an enzyme of terpene degradation in Castellaniella defragrans, isomerizes the primary monoterpene alcohol geraniol into the tertiary alcohol (3S)-linalool and dehydrates (3S)-linalool to the alkene beta-myrcene) [Castellaniella defragrans]
Localisation: periplasm [Castellaniella defragrans]
Subunits: homopentamer (gel filtration and crystal structure analysis, SDS-PAGE) [Castellaniella defragrans]; the crystal structure of Ldi reveals a cyclic homopentameric protein complex. Each monomer consists of a classical (alpha,alpha)6 barrel fold composed of six inner helices (63-80, 124-139, 179-193, 238-251, 294-306, and 341-351) flanked by six lateral helices (25-35, 85-100, 146-163, 198-212, 255-266 and 309-322) oriented in an antiparallel fashion [Castellaniella defragrans]
pH optimum: 8 (assay at) [Castellaniella defragrans]
Temperature optimum: 22 °C (assay at room temperature) [Castellaniella defragrans]
Crystal structure: purified recombinant enzyme Ldi, free or in complex with thiomersal and/or linalool, sitting and hanging drop vapor diffusion method, 4 different crystallization methods, using PEG 550 MME, DTT, and bicine buffer, pH 9.0, overview. X-ray diffraction structure determination and analysis at 1.9 A resolution, single isomorphous replacement anomalous scattering method using thimerosal as heavy metal compound [Castellaniella defragrans]
Cloning: gene ldi, recombinant expression in Escherichia coli strain BL21(DE3) [Castellaniella defragrans]
Purification: recombinant enzyme from Escherichia coli strain BL21(DE3) by hydrophobic interaction and anion exchange chromatography, and gel filtration [Castellaniella defragrans]
Application: biotechnology (possible biotechnological applications of Ldi, in particular, are industrial butadiene and isoprene production from renewable sources) [Castellaniella defragrans]; synthesis (the dehydration reaction of Ldi or genetically engineered variants thereof can be used for the transformation of smaller substrate molecules into butadiene and isoprene) [Castellaniella defragrans]
Names used: LDI [Castellaniella defragrans]; linalool dehydratase/isomerase [Castellaniella defragrans]

Nestl, B.M.; Geinitz, C.; Popa, S.; Rizek, S.; Haselbeck, R.J.; Stephen, R.; Noble, M.A.; Fischer, M.P.; Ralph, E.C.; Hau, H.T.; Man, H.; Omar, M.; Turkenburg, J.P.; van Dien, S.; Culler, S.J.; Grogan, G.; Hauer, B. Structural and functional insights into asymmetric enzymatic dehydration of alkenols (2017), Nat. Chem. Biol., 13, 275-281 .
Organisms: Castellaniella defragrans
Protein: ldi (E1XUJ2)
Reaction and mechanism: (3S)-linalool = myrcene + H2O (reaction mechanism, overview)
Natural substrates and products: (3S)-linalool <=> beta-myrcene + H2O; the bifunctional linalool dehydratase isomerase (LinD)catalyzes the isomerization of geraniol to linalool, EC 5.4.4.4, and likewise the dehydration of linalool to beta-myrcene, EC 4.2.1.127
Substrates and products: (6E)-3,7,11-trimethyldodeca-1,6,10-trien-3-ol <=> (6E)-7,11-dimethyl-3-methylidenedodeca-1,6,10-triene + H2O; (E)-3-methylocta-1,4-dien-3-ol <=> (4E)-3-methylideneocta-1,4-diene + H2O; (E/Z)-4,8-dimethylnona-2,7-dien-4-ol <=> (7E)-2-methyl-6-methylidenenona-2,7-diene + H2O; 2-methylbut-3-en-2-ol <=> 2-methylbuta-1,3-diene + H2O; 3-ethyloct-1-en-3-ol <=> (3E)-3-ethylidene-7-methylocta-1,6-diene + H2O; 3-methoxy-3,7-dimethylocta-1,6-diene <=> beta-myrcene; 3-methyl-5-phenylpent-1-en-3-ol <=> (3-methylidenepent-4-en-1-yl)benzene + H2O; 3-methylhept-1-en-3-ol <=> 3-methylidenehept-1-ene + H2O; 3-methylhex-1-en-3-ol <=> 3-methylidenehex-1-ene + H2O; enzyme LinD shows a broad substrate specificity, truncated and elongated aromatic and aliphatic tertiary alcohols (C5-C15) that contain a specific signature motif can be substrates, structural requirements for substrates, overview. GC/MS analysis of linalool methyl ether conversion with LinD. No dehydratase activity with 2,6-dimethylhept-5-en-2-ol, 3,7-dimethyloct-6-en-3-ol, (E)-3-methyloct-4-en-3-ol, (E)-3,7-dimethyl-1,4,6-trien-3-ol, (E)-3,7-dimethylocta-4,6-dien-3-ol, 7-methylocta-1,6-dien-3-ol, 3,7-dimethylocta-1,6-dien-3-amine (i.e. linalyl amine), and 3,7-dimethyloct-6-en-1-yn-3-ol. Compounds 3-methylbut-2-en-1-ol, (2E,6E)-3,7,11-trimethyldodeca-2,6,10-trien-1-ol, and geraniol are substrates for the isomerization activity of the enzyme
Inhibitors (-): linalyl amine (the simultaneous utilization of 10 mM (3S)-linalool and varying concentrations (0.01-10 mM) of linalyl amine in biotransformations results in almost complete inactixadvation (over 98%) of LinD even when the amine concentration is low)
Function: structure of LinD in complex with the prodxaduct geraniol, structure-function relationship, overview. Cys171 is well positioned to protonate the linalool hydroxyl of the (S)-configuration, and a covalent LinD-terpene complex is formed as the hydroxyl is eliminated as water. The covalent intermediate underxadgoes either hydrolysis, by a water molecule activated by His129, to give geraniol in an isomerization reaction, or base-catalyzed elimixadnation, most likely by Asp39 or Tyr45 at the methyl group, to give myrcene in a dehydration process. In the second proposal, involvxading a carbocation intermediate, Cys180 does not interact directly with the substrate terminal C=C double bond. Dehydration of (3S)-linalool, catalyzed by Cys171, results in a carbocation intermediate that undergoes either rehydration, catalyzed by His129 or Cys180 to form geraniol, or base-catalyzed deprotonation to form myrcene by Tyr45 and Asp39; physiological function (the bifunctional linalool dehydratase isomerase (LinD) from the bacterium Castellaniella defragrans catalyzes in nature the hydration of beta-myrcene to (3S)-linalool and the subsequent isomerization to geraniol)
Variants: C171A (site-directed mutagenesis, inactive mutant); C180A (site-directed mutagenesis, inactive mutant); H129A (site-directed mutagenesis, the mutant shows 23% epimerase and 6% dehydratase, respectively, compared to the wild-type); M125A (site-directed mutagenesis, the mutant shows 2% epimerase and no dehydratase, respectively, compared to the wild-type); Y45F (site-directed mutagenesis, the mutant shows 22% epimerase and no dehydratase, respectively, compared to the wild-type)
Subunits: x * 43000, recombinant wild-type enzyme, SDS-PAGE
Crystal structure: purified wild-type enzyme LinD alone or in complex with geraniol, or as selenomethionine-labeled enzyme, X-ray diffraction structure determination and analysis at 1.76-2.68 A resolution
Names used: bifunctional linalool dehydratase isomerase; LinD; cf. EC 5.4.4.4

Ling, B.; Wang, X.; Su, H.; Liu, R.; Liu, Y. Protonation state and fine structure of the active site determine the reactivity of dehydratase hydration and isomerization of beta-myrcene catalyzed by linalool dehydratase/isomerase from Castellaniella defragrans (2018), Phys. Chem. Chem. Phys., 20, 17342-17352 .
Organisms: Castellaniella defragrans
Protein: ldi (E1XUJ2)
Reaction and mechanism: (3S)-linalool = myrcene + H2O (catalytic mechanism of enzyme LinD by a combined quantum mechanics and molecular mechanics (QM/MM), computational modeling)
Natural substrates and products: (3S)-linalool <=> beta-myrcene + H2O; the bifunctional linalool dehydratase isomerase (LinD) catalyzes the isomerization of geraniol to linalool, EC 5.4.4.4, and likewise the dehydration of linalool to myrcene, EC 4.2.1.127
Function: catalytic mechanism of enzyme LinD by a combined quantum mechanics and molecular mechanics (QM/MM), computational modeling resulting in two models. Model I (LinD-linalool) is derived from the crystal structure of the selenomethionine derivative of LinD (SeMet-LinD) in complex with the natural substrate geraniol, whereas model II (LinD-beta-myrcene) is constructed from the crystal structure of LinD in complex with beta-myrcene. Model II as the active one, which implies that hydration and dehydration are sensitive to the protonation state and fine structure of the active site: Firstly, beta-myrcene is hydrated by a crystal water (W14) and is converted into the stable intermediate (3S)-linalool, then linalool is isomerized to geraniol with an overall energy barrier of 24.6 kcal/mol. Besides, linalool can also reversibly convert into the reactant with an energy barrier of 24.1 kcal/mol. The intermediate IM1 can directly transform to geraniol without first converting to (3S)-linalool. His128 and Tyr65 form hydrogen bonds to stabilize the structure of the active site, but they do not act as general acid/base catalysts during the catalytic reactions
Crystal structure: analysis of enzyme structure from crystal structure of the enzyme complexed with (S)-linalool, PDB ID 5G1U
Names used: LDI; linalool dehydratase/isomerase; LinD; cf. EC 5.4.4.4